MNXR136696: R04178

Reaction: 3 AH2 + coproporphyrin III = 3 A + coproporphyrinogen III
Not balanced or not checked.

The same reaction in each source database:
- ModelSEED rxn11593 (R04178): CoproporphyrinogenIII + 3 A = Coproporphyrin III + 3 AH2
